# Protein tonB (tonB, b1252, UniProt P02929)

Organism: Escherichia coli K-12 MG1655
Location: Cell inner membrane; Single-pass membrane protein; Periplasmic side
General function: Involved in iron ion transmembrane transporter activity
Specific function: Interacts with outer membrane receptor proteins that carry out high-affinity binding and energy dependent uptake into the periplasmic space of specific substrates such as cobalamin, and various iron compounds (such as iron dicitrate, enterochelin, aerobactin, etc.). In the absence of tonB these receptors bind their substrates but do not carry out active transport. TonB also interacts with some colicins and is involved in the energy- dependent, irreversible steps of bacteriophages phi 80 and T1 infection. It could act to transduce energy from the cytoplasmic membrane to specific energy-requiring processes in the outer membrane, resulting in the release into the periplasm of ligands bound by these outer membrane proteins

## Pathways
Biosynthesis of siderophore group nonribosomal peptides (PW000760); adenosylcobalamin salvage from cobinamide (PW001884); Biosynthesis of siderophore group nonribosomal peptides (ec01053)

## Metabolites
Adenosylcobalamin; Cob(I)alamin; Cobinamide; Fe(III)dicitrate; ferric 2,3-dihydroxybenzoylserine; Ferric coprogen; Ferric enterobactin; Ferrichrome; Ferroxamine; Hydrogen ion

## Gene Ontology
Component: cell part; membrane; outer membrane-bounded periplasmic space; periplasmic space
Function: cation transmembrane transporter activity; di-, tri-valent inorganic cation transmembrane transporter activity; inorganic cation transmembrane transporter activity; ion transmembrane transporter activity; iron ion transmembrane transporter activity; protein transporter activity; substrate-specific transmembrane transporter activity; substrate-specific transporter activity; transmembrane transporter activity; transporter activity
Process: cation transport; establishment of localization; ion transport; iron ion transport; metal ion transport; protein transport; transition metal ion transport; transport

## References
PMID 9097039, PMID 9278503, PMID 11328822, PMID 16738553, PMID 8316087, PMID 6310567, PMID 1885532